IL12RB1: innate immunity interactions
Curated in InnateDB. Organism: Homo sapiens.

- Complex of 3 interactors (physical association). competition binding, fibroblast, kidney, PMID 8958964; competition binding, fibroblast, kidney, PMID 9498755
- Complex of 3 interactors (physical association; IL12A dna). competition binding, fibroblast, kidney, PMID 7911493; competition binding, fibroblast, kidney, PMID 8943050; fluorescence-activated cell sorting, PMID 11114383
- Complex of 3 interactors (physical association; Il12a dna). competition binding, fibroblast, kidney, PMID 7911493
- IL12RB1 interacts with IL23R (physical association). anti tag coimmunoprecipitation, T cell, chronic lymphocytic leukemia cell, PMID 12023369; affinity chromatography technology, PMID 12023369